pyranonigrin A biosynthetic gene cluster (FunBGCs FBGC00181)

Organism: Penicillium thymicola IBT 5891
Core enzymes: PKS-NRPS

Genes, in cluster order
- pyrA (UYW66727.1; 3916 aa, -): polyketide synthase-nonribosomal peptide synthetase PyrA
- pyrB (UYW66728.1; 486 aa, +): cytochrome P450 monooxygenase PyrB
- pyrC (UYW66729.1; 425 aa, +): FAD-dependent monooxygenase PyrC
- pyrD (UYW66730.1; 245 aa, +): alpha/beta hydrolase PyrD

References: PMID 31588145, doi:10.1002/aic.16324